MNXR185420: reaction in the MetaNetX namespace

Reaction: 2-methylpropanoyl-CoA + CO2 + H(+) + 2 Reduced-ferredoxins = 2 Oxidized-ferredoxins + CoA + 3-methyl-2-oxobutanoate
Mass and charge balanced.
Compounds:
- 2-methylpropanoyl-CoA (MNXM1104531; chebi:57338), C25H38N7O17P3S, charge -4, SMILES CC(C)C(=O)SCCNC(=O)CCNC(=O)[C@H](O)C(C)(C)COP(=O)([O-])OP(=O)([O-])OC[C@H]1O[C@@H](N2C=NC3=C2N=CN=C3N)[C@H](O)[C@@H]1OP(=O)([O-])[O-]
- CO2 (MNXM13; chebi:16526), CO2, charge 0, SMILES O=C=O
- H(+) (MNXM1; mnx:PROTON), H, charge 1, SMILES [H+]
- Reduced-ferredoxins (MNXM681091; seedM:cpd28082), Fe2S2*8, charge 5, SMILES [*][*][Fe+2]1([*][*])S[Fe+3]([*][*])([*][*])S1
- Oxidized-ferredoxins (MNXM588581; seedM:cpd27757), Fe2S2*8, charge 6, SMILES [*][*][Fe+3]1([*][*])S[Fe+3]([*][*])([*][*])S1
- CoA (MNXM727276; chebi:57287), C21H32N7O16P3S, charge -4, SMILES CC(C)(COP(=O)([O-])OP(=O)([O-])OC[C@H]1O[C@@H](N2C=NC3=C2N=CN=C3N)[C@H](O)[C@@H]1OP(=O)([O-])[O-])[C@@H](O)C(=O)NCCC(=O)NCCS
- 3-methyl-2-oxobutanoate (MNXM732866; chebi:11851), C5H7O3, charge -1, SMILES CC(C)C(=O)C(=O)[O-]

The same reaction in each source database:
- ModelSEED rxn43888: CoA + 3-Methyl-2-oxobutanoate + 2 Oxidized-ferredoxins = CO2 + H+ + Isobutyryl-CoA + 2 Reduced-ferredoxins
